6-hydroxyquinoline
Homo sapiens, Comparative Toxicogenomics Database, MeSH C071287

6-hydroxyquinoline results in increased activity of protein:
- ESR1 (PMID 30896932)

Interactions in context:
- 6-hydroxyquinoline inhibits the reaction [Estradiol binds to ESR1 protein] (PMID 30896932)
- UGT2B15 protein results in increased metabolism of 6-hydroxyquinoline (PMID 7835232)

Effects on cell and tissue processes:
- 6-hydroxyquinoline results in increased positive regulation of intracellular estrogen receptor signaling pathway, in Cell Line, Tumor (PMID 30896932)
